Relations of Homo sapiens ROCK1P1 in Comparative Toxicogenomics Database, through Pathway Commons

ROCK1P1 is affected by N,N-diethyl-m-toluamide [PMID 28991164]; benzo[a]pyrene [PMID 32234424]; fipronil [PMID 28991164]; perfluorooctanoic acid [PMID 36326898]; sunitinib [PMID 31533062].